staphylococcal alpha-toxin
Rattus norvegicus, Comparative Toxicogenomics Database, MeSH C021091

Staphylococcal alpha-toxin results in increased expression of protein:
- Selp (PMID 12379581)

Interactions in context:
- Simvastatin inhibits the reaction [staphylococcal alpha-toxin results in increased expression of SELP protein] (PMID 12379581)

Effects on cell and tissue processes:
- Simvastatin inhibits the reaction [staphylococcal alpha-toxin results in increased leukocyte tethering or rolling], in Intestines, Microvessels (PMID 12379581)
- staphylococcal alpha-toxin results in increased leukocyte tethering or rolling, in Intestines, Microvessels (PMID 12379581)
